MNXR171316: reaction in the MetaNetX namespace

Reaction: 2 AH2 (MNXM1105763) + benzoate (MNXM217) + 2 ATP (MNXM3) + L-phenylalanine (MNXM741664) = 2 diphosphate (MNXM11) + 2 A (MNXM35) + 2 AMP (MNXM728294) + N-benzoyl-L-phenylalaninol (MNXM747860)
Not balanced or not checked.

The same reaction in each source database:
- Rhea 59476: benzoate + L-phenylalanine + 2 AH2 + 2 ATP = N-benzoyl-L-phenylalaninol + 2 A + 2 AMP + 2 diphosphate + H(+)
